# CALCIUM_DEPENDENT_PROTEIN_KINASE

Organism: Arabidopsis thaliana
Source: PlantGSEA

Calcium Dependent Protein Kinase

Genes (34):
- CDPK1 (calcium-dependent protein kinase 1)
- CDPK19 (calcium-dependent protein kinase 19)
- CDPK2 (calcium-dependent protein kinase 2)
- CDPK6 (calcium-dependent protein kinase 6)
- CDPK9 (calmodulin-like domain protein kinase 9)
- CPK1 (calcium dependent protein kinase 1)
- CPK13 (calcium-dependent protein kinase 13)
- CPK14 (calcium-dependent protein kinase 14)
- CPK15 (calcium-dependent protein kinase 15)
- CPK16 (calcium-dependent protein kinase 16)
- CPK17 (calcium-dependent protein kinase 17)
- CPK18 (calcium-dependent protein kinase 18)
- CPK19 (calcium-dependent protein kinase 19)
- CPK2 (calmodulin-domain protein kinase cdpk isoform 2)
- CPK20 (calcium-dependent protein kinase 20)
- CPK21 (calcium-dependent protein kinase 21)
- CPK22 (calcium-dependent kinase-like protein)
- CPK23 (calcium-dependent protein kinase 23)
- CPK24 (calcium-dependent protein kinase 24)
- CPK25 (calcium-dependent protein kinase 25)
- CPK26 (calcium-dependent protein kinase 26)
- CPK27 (calcium-dependent protein kinase 27)
- CPK28 (calcium-dependent protein kinase 28)
- CPK29 (calcium-dependent protein kinase 29)
- CPK30 (calcium-dependent protein kinase 30)
- CPK31 (calcium-dependent protein kinase 31)
- CPK32 (calcium-dependent protein kinase 32)
- CPK33 (calcium-dependent protein kinase 33)
- CPK34 (calcium-dependent protein kinase 34)
- CPK4 (calcium-dependent protein kinase 4)
- CPK5 (calmodulin-domain protein kinase 5)
- CPK6 (Calcium-dependent protein kinase family protein)
- CPK7 (calmodulin-domain protein kinase 7)
- CPK9 (calmodulin-domain protein kinase 9)

Collection: other
